RARG protein (gene RARG, UniProt Q08DD4, BMDBP01882)

Organism: Bos taurus
Type: enzyme
General function: Involved in retinoic acid receptor activity

Associated metabolites:
Retinoic acid; 9-cis-Retinoic acid; Retinoyl b-glucuronide; 13-cis-Retinoic acid